(13Z,16Z,19Z,22Z)-octacosatetraenoyl-CoA (cpd40413) in ModelSEED biochemistry

formula C49H78N7O17P3S, charge -4; SMILES CCCCC/C=C\C/C=C\C/C=C\C/C=C\CCCCCCCCCCCC(=O)SCCNC(=O)CCNC(=O)[C@H](O)C(C)(C)COP(=O)([O-])OP(=O)([O-])OC[C@H]1O[C@@H](n2cnc3c(N)ncnc32)[C@H](O)[C@@H]1OP(=O)([O-])[O-]; InChIKey XZJYJSSUQOWWAC-OIWJCRNUSA-J

Synonyms: (13Z,16Z,19Z,22Z)-octacosatetraenoyl-coenzyme A(4-); 3'-phosphonatoadenosine 5'-{3-[(3R)-3-hydroxy-4-({3-[(2-{[(13Z,16Z,19Z,22Z)-octacosa-13,16,19,22-tetraenoyl]sulfanyl}ethyl)amino]-3-oxopropyl}amino)-2,2-dimethyl-4-oxobutyl] diphosphate}; C28:4(omega-6)-CoA(4-); all-cis-octacosatetraenoyl-CoA(4-) (omega-6); all-cis-octacosatetranoyl-coenzyme A(4-) (omega-6)

ChEBI 74285

Formed in:
- NADPH + H+ + (2E,13Z,16Z,19Z,22Z)-octacosapentaenoyl-CoA => NADP + (13Z,16Z,19Z,22Z)-octacosatetraenoyl-CoA (rxn50970)
Consumed in:
- H+ + Malonyl-CoA + (13Z,16Z,19Z,22Z)-octacosatetraenoyl-CoA <=> CoA + CO2 + 3-oxo-(15Z,18Z,21Z,24Z)-triacontatetraenoyl-CoA (rxn50569)